Pathway figure: Sirtuin1 mitigation of calcium oxalate nephropathy via enhancing itaconate abundance through reduction of histone trimethylation
Paper: Sirtuin1 mitigation of calcium oxalate nephropathy via enhancing itaconate abundance through reduction of histone trimethylation. Xiangyang Yao, et al. Clin Transl Med. 2025 Aug;15(8). PMC12360365, F7
Possible Mus musculus genes, matched automatically to the figure's text: Sirt1, Hif1a, Sdha

Caption: Schematic diagram for therapeutic effects of Sirt1 on CaOx induced renal inflammatory and oxidative injury via the H3K27me3/Irg‐1–H3K4me3/Sdha pathway
